D-glucarate degradation I

Organisms with evidence: Pseudomonas putida, Acinetobacter baylyi ADP1, Escherichia coli str. K-12 substr. MG1655, Pseudomonas simiae, Sulfurisphaera tokodaii, Methylorubrum extorquens AM1
Source: MetaCyc

Identifier: GLUCARDEG-PWY
Synonyms: D-glucarate catabolism
Pathway class: D-Glucarate Degradation
Part of: superpathway of D-glucarate and D-galactarate degradation; superpathway of microbial D-galacturonate and D-glucuronate degradation
Linked pathways: pyruvate -> glycolysis I (from glucose 6-phosphate); 2-phospho-D-glycerate -> glycolysis I (from glucose 6-phosphate)
Expected taxonomic range: Bacteria

Reaction steps:
1. D-glucarate => 5-dehydro-4-deoxy-D-glucarate + H2O (EC 4.2.1.40; GLUCARDEHYDRA-RXN)
   enzyme: D-glucarate dehydratase [Pseudomonas putida], encoded by gudD (P42206); cofactors: Mg2+
   enzyme: D-glucarate dehydratase [Acinetobacter sp. ADP1], encoded by gudD (ACIAD0128)
   enzyme: D-glucarate dehydratase [Escherichia coli], encoded by gudD (b2787); cofactors: Mg2+; inhibited by galactarate, xylarohydroxamate (competitive), Co2+, Mn2+, D-idarate, 4-deoxy-D-glucarate (competitive), p-chloromercuriphenylsulfonate, L-tartrate; located in cytosol
2. 5-dehydro-4-deoxy-D-glucarate <=> pyruvate + tartronate semialdehyde (EC 4.1.2.20; KDGALDOL-RXN)
   enzyme: α-dehydro-β-deoxy-D-glucarate aldolase [Escherichia coli], encoded by garL (b3126); cofactors: Mg2+; inhibited by hydrogen cyanide, 3-deoxy-α-D-manno-2-octulosonate (competitive), a hexuronate, diphosphate, 2-dehydro-3-deoxy-D-gluconate 6-phosphate (competitive), a hexaric acid, EDTA, fluoride, a pentaric acid, bromide, a tetrarate, ketodeoxyheptonate, D-glucarate, 2-keto-D-gluconate (competitive), chloride, nitrate, a xylarate, galactarate, a hexonic acid, acetate; located in cytosol
3. tartronate semialdehyde + NAD(P)H + H+ => (R)-glycerate + NAD(P)+ (EC 1.1.1.60; TSA-REDUCT-RXN)
   enzyme: tartronate semialdehyde reductase [Escherichia coli], encoded by garR (b3125); located in cytosol
4. (R)-glycerate + ATP => H+ + 2-phospho-D-glycerate + ADP (EC 2.7.1.165; GKI-RXN)
   enzyme: glycerate 2-kinase [Escherichia coli], encoded by glxK (b0514), garK (b3124); located in cytosol
   enzyme: glycerate 2-kinase, gene not recorded; activated by ammonium (allosteric), K+ (allosteric)
   enzyme: glycerate 2-kinase [Pseudomonas simiae], encoded by PS417_13970 (A0A1N7UI49)
   enzyme: glycerate 2-kinase, gene not recorded
   enzyme: glycerate 2-kinase [Sulfolobus tokodaii], encoded by ST2037 (STK_20370); cofactors: Co2+
   enzyme: glycerate 2-kinase [Methylobacterium extorquens], encoded by gckA; located in cytosol

Genes (8): gudD, garL, garR, glxK, PS417_13970, garK, ST2037, gckA
